SynGO synapse annotation of Rpl26
Organism: Mus musculus
Type: Gene Ontology causal activity model
Rationale: 18/5/2018 Pim rule: NAS_CPLX_1 rationale: Ribosomes are present in the axonal compartment (Fig.1, RL22 used as marker protein using the RiboTag mouse line; electron and fluorescence microscopy) and protein translation is shown to occur in this compartment (PMID:27321671). RL26 is a generally accepted constituent of the ribosome. No functions of RL26 are known independent from the ribosomal complex. Inference to term "ribosome (GO:0005840)" part_of "presynapse (GO:0098793)" is trivial. C_ref CC: SynGO ID #1681 ("presynaptic ribosome") P_inf CC: SynGO ID #3162 P_inf CC additional: - Biesemann et al.(2014), PMID:24413018, TableS1, prep:synapse - Bayes et al.(2012), PMID:23071613, TableS1, prep:psd - Distler et al.(2014), PMID:25211037, Table S1, prep:synapse Complex membership: RL26 protein is a fixed member of the 60S ribosomal subunit complex. - Shown in crystal structure (PMID:28138070, see Fig.1, name: ul24) - GO annotations to "structural constituent of ribosome (GO:0003735)" (ISO and IEA). Experimental description: "In-depth protein profiling of the postsynaptic density from mouse hippocampus using data-independent acquisition proteomics."
Gene products: Rpl26

Annotated activities:
1. activity of Rpl26 [author statement without traceable support: PMID 25211037]
   occurs in: ribosome (part of presynapse) [PMID 25211037]